Caption: The anthocyanin biosynthetic pathway. The chemical intermediates and the gene symbols for several of the cloned biosynthetic enzymes are shown.
Paper: Anion Channels and the Stimulation of Anthocyanin Accumulation by  Blue Light in Arabidopsis Seedlings. Bosl Noh, et al. Plant Physiol. 1998 Feb;116(2):503-509. PMC35107, F1
Pathway figure: The anthocyanin biosynthetic pathway
